MNXR106107: Resistance-Nodulation-Cell Division (RND)

Reaction: 3,3',5-triiodo-L-thyronine (MNXM1013) [side 1] + hydrogencarbonate (MNXM1094693) [side 2] + 2,4-dinitrophenyl-S-glutathione (MNXM1101886) [side 2] = 3,3',5-triiodo-L-thyronine (MNXM1013) [side 2] + hydrogencarbonate (MNXM1094693) [side 1] + 2,4-dinitrophenyl-S-glutathione (MNXM1101886) [side 1]
Mass and charge balanced. Transport between compartments.
Compounds:
- 3,3',5-triiodo-L-thyronine (MNXM1013; chebi:533015), C15H12I3NO4, charge 0, SMILES [NH3+][C@@H](CC1=CC(I)=C(OC2=CC=C(O)C(I)=C2)C(I)=C1)C(=O)[O-]
- hydrogencarbonate (MNXM1094693; chebi:17544), CHO3, charge -1, SMILES [H]OC(=O)[O-]
- 2,4-dinitrophenyl-S-glutathione (MNXM1101886; chebi:133977), C16H18N5O10S, charge -1, SMILES [NH3+][C@@H](CCC(=O)N[C@@H](CSC1=C([N+](=O)[O-])C=C([N+](=O)[O-])C=C1)C(=O)NCC(=O)[O-])C(=O)[O-]
EC numbers: 2.A.60.1.14

The same reaction in each source database:
- BiGG r2210 (Resistance-Nodulation-Cell Division (RND)): Bicarbonate [extracellular] + Triiodothyronine [cytosol] + S-glutathionyl-2-4-dinitrobenzene [extracellular] = Bicarbonate [cytosol] + Triiodothyronine [extracellular] + S-glutathionyl-2-4-dinitrobenzene [cytosol]
- VMH r2210: Bicarbonate [cytosol] + 3,3,5-triiodo-L-thyronine [extracellular] + 1-(S-Glutathionyl)-2,4-Dinitrobenzene [cytosol] => Bicarbonate [extracellular] + 3,3,5-triiodo-L-thyronine [cytosol] + 1-(S-Glutathionyl)-2,4-Dinitrobenzene [extracellular]
